A biochemical reaction

Equation
Galabiosylceramide + 3'-Phosphoadenylyl sulfate <=> Digalactosylceramide sulfate + Adenosine 3',5'-bisphosphate

Compounds
* 3'-Phosphoadenylyl sulfate (C00053, C10H15N5O13P2S)
* Adenosine 3',5'-bisphosphate (C00054, C10H15N5O10P2)

The reaction described above: 3'-phosphoadenylyl-sulfate:galactosylceramide 3'-sulfotransferase
KEGG reaction R06122

Enzymes
* galactosylceramide sulfotransferase (EC 2.8.2.11)

Comment
* Same as: R05105
